Proteomics-Based Systems Biology Modeling of Bovine Germinal Vesicle Stage Oocyte and Cumulus Cell Interaction
Proteomics-Based Systems Biology Modeling of Bovine Germinal Vesicle Stage Oocyte and Cumulus Cell Interaction. Divyaswetha Peddinti, et al. PLoS One. 2010;5(6):e11240. PMC2888582, Figure 7

Integrin and actin cytoskeleton signaling pathways were the top two pathways associated with cell-to-cell signaling. Each node represents a protein; the proteins in shaded nodes in the pathway are identified/relate to an identified protein in the proteomic analysis. While proteins in clear nodes are part of the pathway but have not been identified in the GV oocyte or cumulus datasets. Proteins in red nodes were shown higher expression in cumulus cells compared to GV oocyte.
